WILSON_NMF_CLUSTER_11
Arabidopsis thaliana, PlantGSEA

Induced by cytokine and hormone treatment of seedlings. Clusters defined by non-negative matrix factorization by Wilson et al (to be published)

Collection: other

Genes (123):
- 3xHMG-box2 (HMG (high mobility group) box protein)
- ADS4 (Fatty acid desaturase family protein)
- AFO (Plant-specific transcription factor YABBY family protein)
- AN3 (SSXT family protein)
- ANT (Integrase-type DNA-binding superfamily protein)
- ARPN (plantacyanin)
- AT1G06000 (UDP-Glycosyltransferase superfamily protein)
- AT1G10640 (Pectin lyase-like superfamily protein)
- AT1G11850 (uncharacterized protein)
- AT1G23410 (Ribosomal protein S27a / Ubiquitin family protein)
- AT1G29270 (transcription factor bHLH35-like protein)
- AT1G52930 (Ribosomal RNA processing Brix domain protein)
- AT1G54010 (GDSL-like Lipase/Acylhydrolase superfamily protein)
- AT1G54020 (GDSL-like Lipase/Acylhydrolase superfamily protein)
- AT1G62500 (Bifunctional inhibitor/lipid-transfer protein/seed storage 2S albumin superfamily protein)
- AT1G68780 (RNI-like superfamily protein)
- AT1G72730 (DEA(D/H)-box RNA helicase family protein)
- AT1G73620 (Pathogenesis-related thaumatin superfamily protein)
- AT2G04570 (GDSL-like Lipase/Acylhydrolase superfamily protein)
- AT2G20870 (cell wall protein precursor)
- AT2G28790 (Pathogenesis-related thaumatin superfamily protein)
- AT2G33850 (E6-like protein)
- AT2G41650 (uncharacterized protein)
- AT2G43590 (Chitinase family protein)
- AT2G43610 (Chitinase family protein)
- AT3G03920 (H/ACA ribonucleoprotein complex, subunit Gar1/Naf1 protein)
- AT3G05600 (alpha/beta-Hydrolases superfamily protein)
- AT3G05730 (defensin-like protein)
- AT3G06530 (ARM repeat superfamily protein)
- AT3G07320 (O-Glycosyl hydrolases family 17 protein)
- AT3G17680 (Kinase interacting (KIP1-like) family protein)
- AT3G18600 (P-loop containing nucleoside triphosphate hydrolases superfamily protein)
- AT3G28220 (TRAF-like family protein)
- AT3G48460 (GDSL-like Lipase/Acylhydrolase superfamily protein)
- AT3G51290 (pyridoxal-phosphate-dependent serine hydroxymethyltransferase, putative (DUF632))
- AT3G58660 (Ribosomal protein L1p/L10e family)
- AT3G59670 (elongation factor)
- AT4G04940 (transducin family protein / WD-40 repeat family protein)
- AT4G11190 (Disease resistance-responsive (dirigent-like protein) family protein)
- AT4G11310 (Papain family cysteine protease)
- AT4G18970 (GDSL-like Lipase/Acylhydrolase superfamily protein)
- AT4G22490 (Bifunctional inhibitor/lipid-transfer protein/seed storage 2S albumin superfamily protein)
- AT4G28780 (GDSL-like Lipase/Acylhydrolase superfamily protein)
- AT4G29020 (glycine-rich protein)
- AT4G29030 (Putative membrane lipoprotein)
- AT4G29700 (Alkaline-phosphatase-like family protein)
- AT4G34290 (SWIB/MDM2 domain superfamily protein)
- AT4G38660 (Pathogenesis-related thaumatin superfamily protein)
- AT5G01870 (Bifunctional inhibitor/lipid-transfer protein/seed storage 2S albumin superfamily protein)
- AT5G33370 (GDSL-like Lipase/Acylhydrolase superfamily protein)
- AT5G38930 (RmlC-like cupins superfamily protein)
- AT5G45670 (GDSL-like Lipase/Acylhydrolase superfamily protein)
- AT5G45950 (GDSL-like Lipase/Acylhydrolase superfamily protein)
- AT5G48360 (Actin-binding FH2 (formin homology 2) family protein)
- AT5G48490 (Bifunctional inhibitor/lipid-transfer protein/seed storage 2S albumin superfamily protein)
- AT5G55180 (O-Glycosyl hydrolases family 17 protein)
- AT5G62210 (Embryo-specific protein 3, (ATS3))
- ATLP-1 (Pathogenesis-related thaumatin superfamily protein)
- BGLU15 (beta glucosidase 15)
- bHLH071 (beta HLH protein 71)
- CAD9 (cinnamyl alcohol dehydrogenase 9)
- CDC20.2 (Transducin family protein / WD-40 repeat family protein)
- CHIL (Chalcone-flavanone isomerase family protein)
- CIA2 (chloroplast import apparatus 2)
- CXE18 (carboxyesterase 18)
- CYCB1;1 (CYCLIN B1;1)
- CYP77B1 (cytochrome P450, family 77, subfamily B, polypeptide 1)
- CYP81F4 (cytochrome P450, family 81, subfamily F, polypeptide 4)
- ENO1 (enolase 1)
- EPF2 (Putative membrane lipoprotein)
- ER (enhancer of rudimentary protein)
- ERD9 (Glutathione S-transferase family protein)
- EXPA15 (expansin A15)
- F3H (flavanone 3-hydroxylase)
- FIB2 (fibrillarin 2)
- FKBP53 (FK506 BINDING PROTEIN 53)
- FLN2 (fructokinase-like protein)
- FLS1 (flavonol synthase 1)
- GAPCP-1 (glyceraldehyde-3-phosphate dehydrogenase of plastid 1)
- GRF5
- GRP4 (glycine-rich RNA-binding protein 4)
- GSTU26 (glutathione S-transferase tau 26)
- HB25 (homeobox protein 25)
- HB31 (homeobox protein 31)
- HB33 (homeobox protein 33)
- HDA3 (histone deacetylase 3)
- HIK (ATP binding microtubule motor family protein)
- HMGA (high mobility group A)
- HTH (Glucose-methanol-choline (GMC) oxidoreductase family protein)
- IGMT5 (O-methyltransferase family protein)
- iqd21 (IQ-domain 21)
- KAT5 (peroxisomal 3-keto-acyl-CoA thiolase 2)
- KCS19 (3-ketoacyl-CoA synthase 19)
- LTL1 (Li-tolerant lipase 1)
- LTP2 (lipid transfer protein 2)
- LTP6 (lipid transfer protein 6)
- MBP1 (myrosinase-binding protein 1)
- MLP328 (MLP-like protein 328)
- MLP423 (MLP-like protein 423)
- MP (Transcriptional factor B3 family protein / auxin-responsive factor AUX/IAA-like protein)
- NAI2 (DNA topoisomerase-like protein)
- NAP57 (homologue of NAP57)
- NOP56 (NOP56-like pre RNA processing ribonucleoprotein)
- NSN1 (GTP-binding family protein)
- PDF1 (protodermal factor 1)
- PEL3 (HXXXD-type acyl-transferase family protein)
- PELPK1 (hydroxyproline-rich glycoprotein family protein)
- PGL5 (6-phosphogluconolactonase 5)
- PME5 (Pectin lyase-like superfamily protein)
- PPR596 (PENTATRICOPEPTIDE REPEAT 596)
- RRP4 (ribosomal RNA processing 4)
- SBT1.3 (subtilase 1.3)
- SCRM2 (basic helix-loop-helix (bHLH) DNA-binding superfamily protein)
- SKS1 (SKU5 similar 1)
- SWA1 (transducin family protein / WD-40 repeat family protein)
- SYP111 (syntaxin of plants 111)
- THI2.1 (thionin 2.1)
- TI2 (trypsin inhibitor protein 2)
- TMM (Leucine-rich repeat (LRR) family protein)
- TOPII (topoisomerase II)
- TT4 (Chalcone and stilbene synthase family protein)
- TT5 (Chalcone-flavanone isomerase family protein)
- UGT78D1 (UDP-glucosyl transferase 78D1)
